STK38L (Homo sapiens): relations recorded in PhosphoSitePlus

STK38L controls phosphorylation of IRF3 [PMID 9566918, 12429724, 12524442, 14703513, 16306043, 16699525 and 55 more]; NUAK1 [PMID 14976552, 16488889, 19369195, 19927127, 20354225, 21317932]; RAB3IP [PMID 19276368, 21712546, 22496350, 22617229, 23186163, 23435566 and 5 more]; ULK1 [PMID 24719451, 27251275, 31378785, 35670107]; YAP1 [PMID 12535517, 16674116, 18565851, 18640976, 18669648, 19141641 and 175 more].
STK38L has its phosphorylation controlled by STK24 [PMID 15037617, 16314523, 16488889, 22322096, 23897809, 27251275].